aromatic  glucosinolate activation

Source: MetaCyc pathway diagram

Processes:
1. H2O + glucotropaeolin => H+ + 2-benzyl-thiohydroximate-O-sulfate + D-glucopyranose
2. 2-benzyl-thiohydroximate-O-sulfate => benzylthiocyanate + sulfate
   catalysed by: thiocyanate forming protein
3. 2-benzyl-thiohydroximate-O-sulfate => sulfate + benzylisothiocyanate
4. 2-benzyl-thiohydroximate-O-sulfate => phenylacetonitrile + S0 + sulfate
   catalysed by: thiocyanate forming protein; At5g48180; At3g16410; At3g16390; At3g16400; At2g33070

Identifier: PWY-6684
